sn-glycero-3-phospho-(1'-sn-glycerol) (cpd40180) in ModelSEED biochemistry

formula C6H14O8P, charge -1; SMILES O=P([O-])(OC[C@H](O)CO)OC[C@@H](O)CO; InChIKey LLCSXHMJULHSJN-OLQVQODUSA-M

Synonyms: (2R)-2,3-dihydroxypropyl (2S)-2,3-dihydroxypropyl phosphate; sn-glycero-3-phosphonato-(1'-sn-glycerol)

ChEBI 64717

Formed in:
- H2O + 1-(9Z-octadecenoyl)-sn-glycero-3-phospho-(1'-sn-glycerol) => H+ + Oleate + sn-glycero-3-phospho-(1'-sn-glycerol) (rxn51943)
Consumed in:
- H2O + sn-glycero-3-phospho-(1'-sn-glycerol) => H+ + Glycerol-3-phosphate + Glycerol (rxn50113)